The PERK pathway
Endoplasmic Reticulum (ER) Stress and Endocrine Disorders. Daisuke Ariyasu, et al. Int J Mol Sci. 2017 Feb;18(2):382. PMC5343917, F1

The PERK pathway. PERK oligomerizes and trans-autophosphorylates by detecting unfolded proteins in the ER, inactivates eIF2α by phosphorylation, and induces translation of ATF4. According to the current allosteric model of UPR induction, the ATPase domain of BiP interacts with the luminal domain of PERK that dissociates when an unfolded protein binds to the canonical substrate binding domain of BiP. ATF4 enhances transcription of genes involved in amino acid transport, oxidative stress, and apoptosis. Phosphorylated eIF2α is dephosphorylated by CReP, GADD34, and P58IPK. AARE, amino acid response element; ATF4, activating transcription factor 4; CHOP, C/EBP-homologous protein; CReP, constitutive repressor of eIF2α phosphorylation; eIF2α, eukaryotic translational initiation factor 2; GADD34, growth arrest and DNA damage 34; PERK, PKR-like endoplasmic reticulum kinase; P58IPK, 58 kDa-inhibitor of protein kinase.
